Cell recruitment (pro-inflammatory response)

Organism: Homo sapiens
Source: Reactome R-HSA-9664424; GO: cell chemotaxis (GO:0060326)

Part of: Leishmania infection
Child pathways:
- Purinergic signaling in leishmaniasis infection

Migration of immune cells is orchestrated by a fine balance of cytokine and chemokine responses. During Leishmania macrophage interaction, either pro inflammatory or anti-inflammatory cytokines are produced, having an impact in the establishment of infection and further clinical outcome (Navas et al. 2014). Toll like receptors, GPCRs such as the purinergic receptors P2YRs, complement receptor 3A and interleukin receptor 15 amongst others, have been associated with the production of pro inflammatory cytokines (Lai and Gallo 2012 & Cekic et al. 2016). A strong pro inflammatory response in the acute phase of the infection helps to control the parasite load when the recruited cells enhance microbiocidal mechanisms. However, alterations in the chemokine network may contribute to uncontrolled immune responses that can modulate parasite survival and promote or mitigate the associated immunopathology, thereby influencing the outcome of infection (Navas et al. 2014).
References, PMID: 18782031, 26922909, 24752514

Genes (sub-pathways included) (25): C3, C3AR1, CASP1, CTSG, ENTPD1, ENTPD5, GSDMD, HMOX1, HSP90AB1, IL18, IL1A, IL1B, MEFV, NFKB1, NFKB2, NLRP3, NT5E, P2RX4, P2RX7, PSTPIP1, PYCARD, RELA, SUGT1, TXN, TXNIP